Ortholog: histone acetyltransferase
KEGG ortholog K06062
Symbol: PCAF, KAT2, GCN5
EC: 2.3.1.48

[Pathways]
  Viral life cycle - HIV-1 (map03250)
  Notch signaling pathway (map04330)
  Thyroid hormone signaling pathway (map04919)
  Human T-cell leukemia virus 1 infection (map05166)
  Viral carcinogenesis (map05203)

[Functional classification]
  KEGG Orthology (KO) > Brite Hierarchies > Protein families: genetic information processing > Transcription machinery
  KEGG Orthology (KO) > Brite Hierarchies > Protein families: genetic information processing > Chromosome and associated proteins
  Enzymes > 2. Transferases > 2.3  Acyltransferases > 2.3.1  Transferring groups other than aminoacyl groups > 2.3.1.48  histone acetyltransferase
  Transcription machinery > Eukaryotic type > RNA polymerase II system > Coactivators > SAGA/TFTC/STAGA complex
  Chromosome and associated proteins > Eukaryotic type > Histone modification proteins > HATs (histone acetyltransferases)
  Chromosome and associated proteins > Eukaryotic type > Histone modification proteins > HAT complexes > PCAF complex
  Chromosome and associated proteins > Eukaryotic type > Histone modification proteins > HAT complexes > STAGA complex
  Chromosome and associated proteins > Eukaryotic type > Histone modification proteins > HAT complexes > TFTC complex
  Chromosome and associated proteins > Eukaryotic type > Histone modification proteins > HAT complexes > SAGA complex
  Chromosome and associated proteins > Eukaryotic type > Histone modification proteins > HAT complexes > SLIK complex
  Chromosome and associated proteins > Eukaryotic type > Histone modification proteins > HAT complexes > ADA-HAT complex
  Chromosome and associated proteins > Eukaryotic type > Histone modification proteins > HAT complexes > HAT-A2 complex
  Chromosome and associated proteins > Eukaryotic type > Histone modification proteins > HAT complexes > ATAC complex

[Genes in model organisms]
  Homo sapiens (human): KAT2A, KAT2B
  Mus musculus (house mouse): Kat2a, Kat2b
  Drosophila melanogaster (fruit fly): Gcn5
  Caenorhabditis elegans (nematode): pcaf-1
  Saccharomyces cerevisiae (budding yeast): GCN5
  Arabidopsis thaliana (thale cress): HAG1
  Rattus norvegicus (rat): Kat2b, Kat2a
  Danio rerio (zebrafish): kat2a, kat2b
  Schizosaccharomyces pombe (fission yeast): gcn5
  Oryza sativa japonica (Japanese rice): GCN5

[Cross-references]
  GO: 0004402

[References]
  Nagy Z and Tora L. Distinct GCN5/PCAF-containing complexes function as co-activators and are involved in transcription factor and global histone acetylation. Oncogene 26:5341-57 (2007) doi:10.1038/sj.onc.1210604
  Smith ER et al. Cloning of Drosophila GCN5: conserved features among metazoan GCN5 family members. Nucleic Acids Res 26:2948-54 (1998) PMID:9611240
